MNXR161425: Phospholipid: diacylglycerol acyltransferase (16:1(9Z)/14:0/16:1(9Z))

Reaction: 1,2-Diacyl-sn-glycerol(16:1(9Z)/14:0) + Phosphatidylcholine(20:5(5Z,8Z,11Z,14Z,17Z)/16:1(9Z)) = 1-20:5(5Z,8Z,11Z,14Z,17Z)-2-lysophosphatidylcholine + Triacylglycerol (16:1(9Z)/14:0/16:1(9Z))
Not balanced or not checked.
Compounds:
- 1,2-Diacyl-sn-glycerol(16:1(9Z)/14:0) (MNXM1091519; biggM:12dgr1619Z140)
- Phosphatidylcholine(20:5(5Z,8Z,11Z,14Z,17Z)/16:1(9Z)) (MNXM1093795; biggM:pc205n31619Z)
- 1-20:5(5Z,8Z,11Z,14Z,17Z)-2-lysophosphatidylcholine (MNXM1091654; biggM:1agpc205)
- Triacylglycerol (16:1(9Z)/14:0/16:1(9Z)) (MNXM1094187; biggM:tag1619Z1401619Z)

The same reaction in each source database:
- BiGG PLDAGAT_HDE_MYRS_HDE_PC_6_c (Phospholipid: diacylglycerol acyltransferase (16:1(9Z)/14:0/16:1(9Z))): 1-20:5(5Z,8Z,11Z,14Z,17Z)-2-lysophosphatidylcholine + Triacylglycerol (16:1(9Z)/14:0/16:1(9Z)) = 1,2-Diacyl-sn-glycerol(16:1(9Z)/14:0) + Phosphatidylcholine(20:5(5Z,8Z,11Z,14Z,17Z)/16:1(9Z))
